# receptor
Organism: Homo sapiens
Source: Surfaceome, functional category of intercellular communication

Members (1186):
- ACKR1, ACKR2, ACKR3, ACKR4, ACVR1, ACVR1B, ACVR1C, ACVR2A, ACVR2B, ACVRL1, ADCYAP1R1, ADGRA1, ADGRA2, ADGRA3, ADGRB1, ADGRB2, ADGRB3, ADGRD1, ADGRD2, ADGRE1, ADGRE2, ADGRE3, ADGRE4P, ADGRE5, ADGRF1, ADGRF2P, ADGRF3, ADGRF4, ADGRF5, ADGRG1, ADGRG2, ADGRG3, ADGRG4, ADGRG5, ADGRG6, ADGRG7, ADGRL1, ADGRL2, ADGRL3, ADGRL4, ADGRV1, ADIPOR2, ADORA1, ADORA2A, ADORA2B, ADRA1A, ADRA1B, ADRA1D, ADRA2A, ADRA2B
- ADRA2C, ADRB1, ADRB2, ADRB3, AGER, AGTR1, AGTR2, AMHR2, APLNR, ASGR1, ASGR2, AVPR1A, AVPR1B, AVPR2, AXL, BDKRB1, BDKRB2, BMPR1A, BMPR2, BOC, BRS3, C3AR1, C5AR1, C5AR2, CALCR, CALCRL, CASR, CCKAR, CCKBR, CCR1, CCR10, CCR3, CCR4, CCR6, CCR7, CCR8, CCR9, CCRL2, CD101, CD180, CD1A, CD1C, CD1E, CD200R1, CD200R1L, CD226, CD248, CD27, CD300A, CD300C
- CD300E, CD300LD, CD300LF, CD300LG, CD302, CD36, CD40, CD68, CD69, CDON, CELSR1, CELSR2, CELSR3, CHRM1, CHRM2, CHRM3, CHRM4, CHRM5, CLEC12A, CLEC12B, CLEC17A, CLEC1A, CLEC1B, CLEC2D, CLEC4G, CLEC4M, CLEC5A, CLEC7A, CLEC9A, CMKLR1, CMKLR2, CNR1, CNR2, CNTFR, CNTNAP1, CNTNAP2, CNTNAP3, CNTNAP3B, CNTNAP4, CNTNAP5, CRHR1, CRHR2, CSF1R, CSF2RA, CSF2RB, CSF3R, CX3CR1, CXADR, CXCL16, CXCR1
- CXCR2, CXCR3, CXCR4, CXCR5, CXCR6, CYSLTR1, CYSLTR2, DCC, DDR1, DDR2, DGCR2, DRD1, DRD2, DRD3, DRD4, DRD5, EDA2R, EDAR, EDNRA, EDNRB, EGFR, EPHA1, EPHA10, EPHA2, EPHA3, EPHA4, EPHA5, EPHA6, EPHA7, EPHA8, EPHB1, EPHB2, EPHB3, EPHB4, EPHB6, EPOR, ERBB2, ERBB3, ERBB4, F2R, F2RL1, F2RL2, F2RL3, FAS, FCAMR, FCER1A, FCGR1A, FCGR1BP, FCGR2A, FCGR2B
- FCGR2C, FCGR3A, FCGR3B, FCGRT, FCRL1, FCRL2, FCRL3, FCRL6, FFAR1, FFAR2, FFAR3, FFAR4, FGFR1, FGFR2, FGFR3, FGFR4, FLT1, FLT3, FLT4, FPR1, FPR2, FPR3, FSHR, FZD1, FZD10, FZD2, FZD3, FZD4, FZD5, FZD6, FZD7, FZD8, FZD9, GABBR1, GABBR2, GALR1, GALR2, GALR3, GHR, GHRHR, GHSR, GIPR, GLP1R, GLP2R, GNRHR, GNRHR2, GPA33, GPBAR1, GPER1, GPR101
- GPR107, GPR119, GPR12, GPR132, GPR139, GPR141, GPR142, GPR143, GPR146, GPR148, GPR15, GPR150, GPR151, GPR152, GPR153, GPR156, GPR157, GPR158, GPR161, GPR162, GPR17, GPR171, GPR173, GPR174, GPR176, GPR179, GPR18, GPR182, GPR183, GPR19, GPR20, GPR21, GPR22, GPR25, GPR26, GPR27, GPR3, GPR31, GPR32, GPR33, GPR34, GPR35, GPR37, GPR37L1, GPR39, GPR4, GPR42, GPR45, GPR50, GPR52
- GPR55, GPR6, GPR61, GPR62, GPR63, GPR65, GPR68, GPR75, GPR78, GPR82, GPR83, GPR84, GPR85, GPR87, GPR88, GPRC5A, GPRC5B, GPRC5C, GPRC5D, GPRC6A, GRM1, GRM2, GRM3, GRM4, GRM5, GRM6, GRM7, GRM8, GRPR, GUCY2C, HCAR1, HCAR2, HCAR3, HCRTR1, HCRTR2, HRH1, HRH2, HRH3, HRH4, HTR1A, HTR1B, HTR1D, HTR1E, HTR1F, HTR2A, HTR2B, HTR2C, HTR4, HTR5A, HTR6
- HTR7, IFNAR1, IFNAR2, IFNGR1, IFNGR2, IFNLR1, IGDCC3, IGDCC4, IGF1R, IGSF1, IGSF3, IGSF5, IGSF6, IGSF8, IL10RA, IL10RB, IL11RA, IL12RB1, IL12RB2, IL13RA1, IL13RA2, IL15RA, IL17RA, IL17RB, IL17RC, IL17RD, IL17RE, IL18R1, IL18RAP, IL1R1, IL1R2, IL1RAP, IL1RAPL1, IL1RAPL2, IL1RL1, IL1RL2, IL20RA, IL20RB, IL21R, IL22RA1, IL23R, IL2RA, IL2RB, IL2RG, IL31RA, IL3RA, IL4R, IL5RA, IL6R, IL6ST
- IL7R, IL9R, INSR, INSRR, ITGA1, ITGA10, ITGA11, ITGA2, ITGA2B, ITGA3, ITGA4, ITGA5, ITGA6, ITGA7, ITGA8, ITGA9, ITGAD, ITGAE, ITGAL, ITGAM, ITGAV, ITGAX, ITGB1, ITGB2, ITGB3, ITGB4, ITGB5, ITGB6, ITGB7, ITGB8, KDR, KIR2DL1, KIR2DL2, KIR2DL3, KIR2DL4, KIR2DL5A, KIR2DL5B, KIR2DS1, KIR2DS2, KIR2DS3, KIR2DS4, KIR2DS5, KIR3DL1, KIR3DL2, KIR3DL3, KIR3DS1, KISS1R, KIT, KLRB1, KLRC1
- KLRC2, KLRC3, KLRF1, KLRG1, KLRK1, LAMP1, LAMP2, LAMP3, LAYN, LDLR, LEPR, LGR4, LGR5, LGR6, LHCGR, LIFR, LILRA1, LILRA2, LILRA4, LILRA5, LILRA6, LILRB1, LILRB2, LILRB3, LILRB5, LPAR1, LPAR2, LPAR3, LPAR4, LPAR5, LPAR6, LRP1, LRP10, LRP11, LRP12, LRP1B, LRP2, LRP3, LRP4, LRP5, LRP6, LRP8, LTB4R, LTB4R2, LTBR, LTK, LY75, MALRD1, MAS1, MAS1L
- MC1R, MC2R, MC3R, MC4R, MC5R, MCHR1, MCHR2, MEGF10, MEGF11, MERTK, MET, MLNR, MPL, MRC1, MRC2, MRGPRD, MRGPRE, MRGPRF, MRGPRG, MRGPRX1, MRGPRX2, MRGPRX3, MRGPRX4, MSR1, MST1R, MTNR1A, MTNR1B, MUSK, NCR1, NCR2, NCR3, NECTIN1, NECTIN2, NECTIN4, NEO1, NGFR, NMBR, NMUR1, NMUR2, NOTCH1, NOTCH2, NOTCH3, NOTCH4, NPBWR1, NPBWR2, NPFFR1, NPFFR2, NPR1, NPR2, NPR3
- NPSR1, NPY1R, NPY2R, NPY4R, NPY5R, NPY6R, NRP1, NRP2, NRXN1, NRXN2, NRXN3, NTRK1, NTRK2, NTRK3, NTSR1, NTSR2, OLR1, OPN1LW, OPN1MW, OPN1SW, OPN3, OPN4, OPN5, OPRD1, OPRK1, OPRL1, OPRM1, OR10A2, OR10A3, OR10A4, OR10A5, OR10A6, OR10A7, OR10AD1, OR10AG1, OR10C1, OR10D3, OR10D4P, OR10G2, OR10G3, OR10G4, OR10G6, OR10G7, OR10G8, OR10G9, OR10H1, OR10H2, OR10H3, OR10H4, OR10H5
- OR10J1, OR10J3, OR10J4, OR10J5, OR10J6P, OR10K1, OR10K2, OR10P1, OR10Q1, OR10R2, OR10S1, OR10T2, OR10V1, OR10W1, OR10X1, OR10Z1, OR11A1, OR11G2, OR11H1, OR11H12, OR11H2, OR11H4, OR11H6, OR11H7, OR11L1, OR12D2, OR12D3, OR13A1, OR13C2, OR13C3, OR13C4, OR13C5, OR13C6P, OR13C8, OR13C9, OR13D1, OR13F1, OR13G1, OR13H1, OR13J1, OR14A16, OR14A2, OR14C36, OR14I1, OR14J1, OR14K1, OR14L1, OR1A1, OR1A2, OR1B1
- OR1C1, OR1D2, OR1D4, OR1D5, OR1E1, OR1E2, OR1E3, OR1F1, OR1F12P, OR1F2P, OR1G1, OR1I1, OR1J1, OR1J2, OR1J4, OR1K1, OR1L1, OR1L3, OR1L4, OR1L6, OR1L8, OR1M1, OR1N1, OR1N2, OR1P1, OR1Q1, OR1S1, OR1S2, OR2A1, OR2A12, OR2A14, OR2A2, OR2A25, OR2A4, OR2A5, OR2A7, OR2AE1, OR2AG1, OR2AG2, OR2AJ1, OR2AK2, OR2AP1, OR2AT4, OR2B11, OR2B2, OR2B3, OR2B6, OR2B8, OR2C1, OR2C3
- OR2D2, OR2D3, OR2F1, OR2F2, OR2G2, OR2G3, OR2G6, OR2H1, OR2H2, OR2I1, OR2J1, OR2J2, OR2J3, OR2K2, OR2L13, OR2L2, OR2L3, OR2L5, OR2L8, OR2M2, OR2M3, OR2M4, OR2M5, OR2M7, OR2S2, OR2T1, OR2T10, OR2T11, OR2T12, OR2T2, OR2T27, OR2T29, OR2T3, OR2T33, OR2T34, OR2T35, OR2T4, OR2T5, OR2T6, OR2T7, OR2T8, OR2V1, OR2V2, OR2W1, OR2W3, OR2W6P, OR2Y1, OR2Z1, OR3A1, OR3A2
- OR3A3, OR3A4P, OR4A15, OR4A16, OR4A47, OR4A4P, OR4A5, OR4A8, OR4B1, OR4C11, OR4C12, OR4C13, OR4C15, OR4C16, OR4C3, OR4C45, OR4C46, OR4C5, OR4C6, OR4D1, OR4D10, OR4D11, OR4D2, OR4D5, OR4D6, OR4D9, OR4E1, OR4E2, OR4F15, OR4F17, OR4F21, OR4F3, OR4F4, OR4F5, OR4F6, OR4K1, OR4K13, OR4K14, OR4K15, OR4K17, OR4K2, OR4K3, OR4K5, OR4L1, OR4M1, OR4M2, OR4N2, OR4N4, OR4N5, OR4P4
- OR4Q2, OR4Q3, OR4S1, OR4S2, OR4X1, OR4X2, OR51A2, OR51A4, OR51A7, OR51B2, OR51B4, OR51B5, OR51B6, OR51D1, OR51E1, OR51E2, OR51F1, OR51F2, OR51G1, OR51G2, OR51H1, OR51I1, OR51I2, OR51J1, OR51L1, OR51M1, OR51Q1, OR51S1, OR51T1, OR51V1, OR52A1, OR52A4P, OR52A5, OR52B2, OR52B4, OR52B6, OR52D1, OR52E1, OR52E2, OR52E4, OR52E5, OR52E6, OR52E8, OR52H1, OR52I1, OR52I2, OR52J3, OR52K1, OR52K2, OR52L1
- OR52L2P, OR52M1, OR52N1, OR52N2, OR52N4, OR52N5, OR52P1, OR52R1, OR52W1, OR52Z1P, OR56A1, OR56A3, OR56A4, OR56A5, OR56B1, OR56B2, OR56B4, OR5A1, OR5A2, OR5AC1, OR5AC2, OR5AK2, OR5AL1, OR5AN1, OR5AP2, OR5AR1, OR5AS1, OR5AU1, OR5B12, OR5B17, OR5B2, OR5B21, OR5B3, OR5C1, OR5D13, OR5D14, OR5D16, OR5D18, OR5F1, OR5G3, OR5H1, OR5H14, OR5H15, OR5H2, OR5H6, OR5I1, OR5J2, OR5K1, OR5K2, OR5K3
- OR5K4, OR5L1, OR5L2, OR5M1, OR5M10, OR5M11, OR5M3, OR5M8, OR5M9, OR5P2, OR5P3, OR5T1, OR5T2, OR5T3, OR5V1, OR5W2, OR6A2, OR6B1, OR6B2, OR6B3, OR6C1, OR6C2, OR6C3, OR6C4, OR6C6, OR6C65, OR6C68, OR6C70, OR6C74, OR6C75, OR6C76, OR6F1, OR6J1, OR6K2, OR6K3, OR6K6, OR6M1, OR6N1, OR6N2, OR6P1, OR6Q1, OR6S1, OR6T1, OR6V1, OR6X1, OR6Y1, OR7A10, OR7A17, OR7A2P, OR7A5
- OR7C1, OR7C2, OR7D2, OR7D4, OR7E24, OR7G1, OR7G2, OR7G3, OR8A1, OR8B12, OR8B2, OR8B3, OR8B4, OR8B8, OR8D1, OR8D2, OR8D4, OR8G1, OR8G2P, OR8G3, OR8G5, OR8H1, OR8H2, OR8H3, OR8I2, OR8J1, OR8J2, OR8J3, OR8K1, OR8K3, OR8K5, OR8S1, OR8U1, OR8U3, OR8U8, OR8U9, OR9A1P, OR9A2, OR9A4, OR9G1, OR9G4, OR9G9, OR9I1, OR9K2, OR9Q1, OR9Q2, OSMR, OXER1, OXGR1, OXTR
- P2RY1, P2RY10, P2RY11, P2RY12, P2RY13, P2RY14, P2RY2, P2RY4, P2RY6, P2RY8, PDGFRA, PDGFRB, PEAR1, PIGR, PLA2R1, PLXNA1, PLXNA2, PLXNA3, PLXNA4, PLXNB1, PLXNB2, PLXNB3, PLXNC1, PLXND1, PRLHR, PRLR, PROKR1, PROKR2, PRTG, PTAFR, PTCH1, PTGDR, PTGDR2, PTGER1, PTGER2, PTGER3, PTGER4, PTGFR, PTGIR, PTH1R, PTH2R, PTK7, PTPRB, PTPRC, PTPRD, PTPRF, PTPRG, PTPRH, PTPRJ, PTPRK
- PTPRM, PTPRN, PTPRN2, PTPRO, PTPRQ, PTPRR, PTPRS, PTPRT, PTPRU, PTPRZ1, PVR, QRFPR, RAMP2, RAMP3, RELT, RET, RGR, RHO, ROBO1, ROBO2, ROBO3, ROR1, ROR2, ROS1, RRH, RXFP1, RXFP2, RXFP3, RXFP4, RYK, S1PR1, S1PR2, S1PR3, S1PR4, S1PR5, SCARB1, SCARF1, SCARF2, SCTR, SDC1, SDC2, SELL, SELP, SIGIRR, SLC52A1, SLC52A2, SLC52A3, SMO, SORCS1, SORCS2
- SSTR1, SSTR2, SSTR3, SSTR4, SSTR5, STAB1, STAB2, SUCNR1, TAAR1, TAAR2, TAAR5, TAAR6, TAAR8, TAAR9, TACR1, TACR2, TACR3, TAS1R1, TAS1R2, TAS1R3, TAS2R1, TAS2R10, TAS2R14, TAS2R16, TAS2R19, TAS2R20, TAS2R3, TAS2R30, TAS2R38, TAS2R39, TAS2R4, TAS2R46, TAS2R7, TAS2R8, TAS2R9, TBXA2R, TEK, TGFBR1, TGFBR2, TIE1, TLR1, TLR10, TLR2, TLR3, TLR4, TLR5, TLR6, TLR7, TLR8, TLR9
- TNFRSF10A, TNFRSF10C, TNFRSF10D, TNFRSF11A, TNFRSF13B, TNFRSF14, TNFRSF17, TNFRSF18, TNFRSF19, TNFRSF1A, TNFRSF1B, TNFRSF21, TNFRSF25, TNFRSF4, TNFRSF8, TNFRSF9, TREM1, TREM2, TREML2, TRGC2, TRHR, TSHR, TYRO3, UNC5A, UNC5B, UNC5C, UNC5D, UTS2R, VIPR1, VIPR2, VLDLR, VN1R1, VN1R2, VN1R3, VN1R4, XCR1